4-aminobenzoate biosynthesis II

Organisms with evidence: Streptomyces sp. FR-008, Escherichia coli str. K-12 substr. MG1655, Arabidopsis thaliana, Solanum lycopersicum
Source: MetaCyc
The source copy stores no step order; order and directions below are inferred from shared metabolites.

Reaction steps:
1. chorismate + 2 L-glutamine + H2O => 4-amino-4-deoxychorismate + 2 L-glutamate + ammonia + H+ (EC 2.6.1.123; RXN-22440)
   enzyme: (2-amino-4-deoxy-chorismate-forming), gene not recorded
2. 4-amino-4-deoxychorismate => H+ + 4-aminobenzoate + pyruvate (EC 4.1.3.38; ADCLY-RXN)
   enzyme: 4-amino-4-deoxychorismate lyase [Streptomyces sp. FR-008], encoded by pabC-1 (Q6W5R4), pabC-2 (B8Y8J0); cofactors: pyridoxal 5'-phosphate
   enzyme: aminodeoxychorismate lyase [Escherichia coli], encoded by pabC (b1096); cofactors: pyridoxal 5'-phosphate; located in cytosol
   enzyme: aminodeoxychorismate lyase [Arabidopsis thaliana], encoded by ADCL (At5g57850); located in chloroplast
   enzyme: aminodeoxychorismate lyase, gene not recorded (protein ADCL subunits)
   enzyme: aminodeoxychorismate lyase [Solanum lycopersicum], encoded by ADCL

Genes (4): pabC-1, pabC, pabC-2, ADCL

Identifier: PWY-8276
Synonyms: pABA biosynthesis II; p-aminobenzoate biosynthesis II
Pathway class: 4-Aminobenzoate Biosynthesis
Expected taxonomic range: Bacteria
